Nitroethane (cpd01263) in ModelSEED biochemistry

formula C2H5NO2, charge 0, mass 75.0; SMILES CC[N+](=O)[O-]; InChIKey MCSAJNNLRCFZED-UHFFFAOYSA-N

Synonyms: 1-nitroethane; Nitroethan; ethylideneazinic acid; ethylnitronate ylide

KEGG C01837; MetaCyc CPD-12077; ChEBI 16268, 77894

Formed in:
- H2O2 + Acetaldehyde + Nitrite <=> H2O + O2 + Nitroethane (rxn00573, EC 1.7.3.1)
Consumed in:
- O2 + Nitroethane + FMNH2 => H2O + FMN + Acetaldehyde + Nitrite (rxn49774)
- O2 + Nitroethane <=> H+ + Acetaldehyde + Nitrite + chemical entity (rxn49843)